MNXR99809: Beta-N-acetylglucosaminylglycopeptide beta-1,4-galactosyltransferase, Golgi

Reaction: UDP + Keratan sulfate I biosynthesis, precursor 36 = UDP-alpha-D-galactose + Keratan sulfate I biosynthesis, precursor 35
Not balanced or not checked.
Compounds:
- UDP (MNXM1102128; chebi:58223), C9H11N2O12P2, charge -3, SMILES O=C1C=CN([C@@H]2O[C@H](COP(=O)([O-])OP(=O)([O-])[O-])[C@@H](O)[C@H]2O)C(=O)N1
- Keratan sulfate I biosynthesis, precursor 36 (MNXM11974; biggM:ksi_pre36)
- UDP-alpha-D-galactose (MNXM1104754; chebi:66914), C15H22N2O17P2, charge -2, SMILES O=C1C=CN([C@@H]2O[C@H](COP(=O)([O-])OP(=O)([O-])O[C@H]3O[C@H](CO)[C@H](O)[C@H](O)[C@H]3O)[C@@H](O)[C@H]2O)C(=O)N1
- Keratan sulfate I biosynthesis, precursor 35 (MNXM11973; biggM:ksi_pre35)

The same reaction in each source database:
- BiGG G14T17g (Beta-N-acetylglucosaminylglycopeptide beta-1,4-galactosyltransferase, Golgi): H+ + Keratan sulfate I biosynthesis, precursor 36 + UDP C9H11N2O12P2 = UDPgalactose + Keratan sulfate I biosynthesis, precursor 35
